# mntA to mntD operon

Organism: Bacillus subtilis 168
Source: SubtiWiki

Genes in order:
1. mntA (BSU_30770): manganese ABC transporter (binding protein)
2. mntB (BSU_30760): manganese ABC transporter (ATP-binding protein)
3. mntC (BSU_30750): manganese ABC transporter (membrane protein)
4. mntD (BSU_30740): manganese ABC transporter (permease)

Repressed by: mntR
